Other reactions (part 32 of 36)

ModelSEED model template for human. Each reaction is followed by the functional roles that bring it into a model.

1,2-Diacyl-sn-glycerol (1-hexadecanoyl,2-(11Z)-octadecenoyl, 16:0/18:1(11Z)) + coniferonyl-coa => CoA + Triacylglycerol (16:0/18:1(11Z)/18:4(5Z,9Z,12Z,15Z)) (rxn34804; gapfilling)
CoA + Triacylglycerol (16:0/18:1(9Z)/16:0) => Palmitoyl-CoA + 1,2-Diacyl-sn-glycerol (1-hexadecanoyl,2-(9Z)-octadecenoyl, 16:0/18:1(9Z)) (rxn34805; gapfilling)
octadecanoyl-CoA + 1,2-Diacyl-sn-glycerol (1-hexadecanoyl,2-(9Z)-octadecenoyl, 16:0/18:1(9Z)) => CoA + Triacylglycerol (16:0/18:1(9Z)/18:0) (rxn34806; gapfilling)
1,2-Diacyl-sn-glycerol (1-hexadecanoyl,2-(9Z)-octadecenoyl, 16:0/18:1(9Z)) + (11Z)-octadecenoyl-coa => CoA + Triacylglycerol (16:0/18:1(9Z)/18:1(11Z)) (rxn34807; gapfilling)
Oleoyl-CoA + 1,2-Diacyl-sn-glycerol (1-hexadecanoyl,2-(9Z)-octadecenoyl, 16:0/18:1(9Z)) => CoA + Triacylglycerol (16:0/18:1(9Z)/18:1(9Z)) (rxn34808; gapfilling)
1,2-Diacyl-sn-glycerol (1-hexadecanoyl,2-(9Z)-octadecenoyl, 16:0/18:1(9Z)) + pinolenyl-coa => CoA + Triacylglycerol (16:0/18:1(9Z)/18:3(5Z,9Z,12Z)) (rxn34809; gapfilling)
1,2-Diacyl-sn-glycerol (1-hexadecanoyl,2-(9Z)-octadecenoyl, 16:0/18:1(9Z)) + coniferonyl-coa => CoA + Triacylglycerol (16:0/18:1(9Z)/18:4(5Z,9Z,12Z,15Z)) (rxn34810; gapfilling)
CoA + Triacylglycerol (18:0/18:1(9Z)/16:0) => Palmitoyl-CoA + 1,2-Diacyl-sn-glycerol (1-octadecanoyl,2-(9Z)-octadecenoyl, 18:0/18:1(9Z)) (rxn34811; gapfilling)
octadecanoyl-CoA + 1,2-Diacyl-sn-glycerol (1-octadecanoyl,2-(9Z)-octadecenoyl, 18:0/18:1(9Z)) => CoA + Triacylglycerol (18:0/18:1(9Z)/18:0) (rxn34812; gapfilling)
1,2-Diacyl-sn-glycerol (1-octadecanoyl,2-(9Z)-octadecenoyl, 18:0/18:1(9Z)) + (11Z)-octadecenoyl-coa => CoA + Triacylglycerol (18:0/18:1(9Z)/18:1(11Z)) (rxn34813; gapfilling)
Oleoyl-CoA + 1,2-Diacyl-sn-glycerol (1-octadecanoyl,2-(9Z)-octadecenoyl, 18:0/18:1(9Z)) => CoA + Triacylglycerol (18:0/18:1(9Z)/18:1(9Z)) (rxn34814; gapfilling)
1,2-Diacyl-sn-glycerol (1-octadecanoyl,2-(9Z)-octadecenoyl, 18:0/18:1(9Z)) + pinolenyl-coa => CoA + Triacylglycerol (18:0/18:1(9Z)/18:3(5Z,9Z,12Z)) (rxn34815; gapfilling)
1,2-Diacyl-sn-glycerol (1-octadecanoyl,2-(9Z)-octadecenoyl, 18:0/18:1(9Z)) + coniferonyl-coa => CoA + Triacylglycerol (18:0/18:1(9Z)/18:4(5Z,9Z,12Z,15Z)) (rxn34816; gapfilling)
CoA + Triacylglycerol (18:1(11Z)/18:1(11Z)/16:0) => Palmitoyl-CoA + 1,2-Diacyl-sn-glycerol (1,2-di-(11Z)-octadecenoyl, 18:1(11Z)/18:1(11Z)) (rxn34817; gapfilling)
octadecanoyl-CoA + 1,2-Diacyl-sn-glycerol (1,2-di-(11Z)-octadecenoyl, 18:1(11Z)/18:1(11Z)) => CoA + Triacylglycerol (18:1(11Z)/18:1(11Z)/18:0) (rxn34818; gapfilling)
1,2-Diacyl-sn-glycerol (1,2-di-(11Z)-octadecenoyl, 18:1(11Z)/18:1(11Z)) + (11Z)-octadecenoyl-coa => CoA + Triacylglycerol (18:1(11Z)/18:1(11Z)/18:1(11Z)) (rxn34819; gapfilling)
Oleoyl-CoA + 1,2-Diacyl-sn-glycerol (1,2-di-(11Z)-octadecenoyl, 18:1(11Z)/18:1(11Z)) => CoA + Triacylglycerol (18:1(11Z)/18:1(11Z)/18:1(9Z)) (rxn34820; gapfilling)
1,2-Diacyl-sn-glycerol (1,2-di-(11Z)-octadecenoyl, 18:1(11Z)/18:1(11Z)) + pinolenyl-coa => CoA + Triacylglycerol (18:1(11Z)/18:1(11Z)/18:3(5Z,9Z,12Z)) (rxn34821; gapfilling)
1,2-Diacyl-sn-glycerol (1,2-di-(11Z)-octadecenoyl, 18:1(11Z)/18:1(11Z)) + coniferonyl-coa => CoA + Triacylglycerol (18:1(11Z)/18:1(11Z)/18:4(5Z,9Z,12Z,15Z)) (rxn34822; gapfilling)
CoA + Triacylglycerol (18:1(11Z)/18:1(9Z)/16:0) => Palmitoyl-CoA + 1,2-Diacyl-sn-glycerol (1-(11Z)-octadecenoyl,2-(9Z)-octadecenoyl, 18:1(11Z)/18:1(9Z)) (rxn34823; gapfilling)
octadecanoyl-CoA + 1,2-Diacyl-sn-glycerol (1-(11Z)-octadecenoyl,2-(9Z)-octadecenoyl, 18:1(11Z)/18:1(9Z)) => CoA + Triacylglycerol (18:1(11Z)/18:1(9Z)/18:0) (rxn34824; gapfilling)
1,2-Diacyl-sn-glycerol (1-(11Z)-octadecenoyl,2-(9Z)-octadecenoyl, 18:1(11Z)/18:1(9Z)) + (11Z)-octadecenoyl-coa => CoA + Triacylglycerol (18:1(11Z)/18:1(9Z)/18:1(11Z)) (rxn34825; gapfilling)
Oleoyl-CoA + 1,2-Diacyl-sn-glycerol (1-(11Z)-octadecenoyl,2-(9Z)-octadecenoyl, 18:1(11Z)/18:1(9Z)) => CoA + Triacylglycerol (18:1(11Z)/18:1(9Z)/18:1(9Z)) (rxn34826; gapfilling)
1,2-Diacyl-sn-glycerol (1-(11Z)-octadecenoyl,2-(9Z)-octadecenoyl, 18:1(11Z)/18:1(9Z)) + pinolenyl-coa => CoA + Triacylglycerol (18:1(11Z)/18:1(9Z)/18:3(5Z,9Z,12Z)) (rxn34827; gapfilling)
1,2-Diacyl-sn-glycerol (1-(11Z)-octadecenoyl,2-(9Z)-octadecenoyl, 18:1(11Z)/18:1(9Z)) + coniferonyl-coa => CoA + Triacylglycerol (18:1(11Z)/18:1(9Z)/18:4(5Z,9Z,12Z,15Z)) (rxn34828; gapfilling)
CoA + Triacylglycerol (18:1(9Z)/18:1(11Z)/16:0) => Palmitoyl-CoA + 1,2-Diacyl-sn-glycerol (1-(9Z)-octadecenoyl,2-(11Z)-octadecenoyl, 18:1(9Z)/18:1(11Z)) (rxn34829; gapfilling)
octadecanoyl-CoA + 1,2-Diacyl-sn-glycerol (1-(9Z)-octadecenoyl,2-(11Z)-octadecenoyl, 18:1(9Z)/18:1(11Z)) => CoA + Triacylglycerol (18:1(9Z)/18:1(11Z)/18:0) (rxn34830; gapfilling)
1,2-Diacyl-sn-glycerol (1-(9Z)-octadecenoyl,2-(11Z)-octadecenoyl, 18:1(9Z)/18:1(11Z)) + (11Z)-octadecenoyl-coa => CoA + Triacylglycerol (18:1(9Z)/18:1(11Z)/18:1(11Z)) (rxn34831; gapfilling)
Oleoyl-CoA + 1,2-Diacyl-sn-glycerol (1-(9Z)-octadecenoyl,2-(11Z)-octadecenoyl, 18:1(9Z)/18:1(11Z)) => CoA + Triacylglycerol (18:1(9Z)/18:1(11Z)/18:1(9Z)) (rxn34832; gapfilling)
1,2-Diacyl-sn-glycerol (1-(9Z)-octadecenoyl,2-(11Z)-octadecenoyl, 18:1(9Z)/18:1(11Z)) + pinolenyl-coa => CoA + Triacylglycerol (18:1(9Z)/18:1(11Z)/18:3(5Z,9Z,12Z)) (rxn34833; gapfilling)
1,2-Diacyl-sn-glycerol (1-(9Z)-octadecenoyl,2-(11Z)-octadecenoyl, 18:1(9Z)/18:1(11Z)) + coniferonyl-coa => CoA + Triacylglycerol (18:1(9Z)/18:1(11Z)/18:4(5Z,9Z,12Z,15Z)) (rxn34834; gapfilling)
CoA + Triacylglycerol (18:1(9Z)/18:1(9Z)/16:0) => Palmitoyl-CoA + 1,2-Diacyl-sn-glycerol (1,2-di-(9Z)-octadecenoyl, 18:1(9Z)/18:1(9Z)) (rxn34835; gapfilling)
octadecanoyl-CoA + 1,2-Diacyl-sn-glycerol (1,2-di-(9Z)-octadecenoyl, 18:1(9Z)/18:1(9Z)) => CoA + Triacylglycerol (18:1(9Z)/18:1(9Z)/18:0) (rxn34836; gapfilling)
1,2-Diacyl-sn-glycerol (1,2-di-(9Z)-octadecenoyl, 18:1(9Z)/18:1(9Z)) + (11Z)-octadecenoyl-coa => CoA + Triacylglycerol (18:1(9Z)/18:1(9Z)/18:1(11Z)) (rxn34837; gapfilling)
Oleoyl-CoA + 1,2-Diacyl-sn-glycerol (1,2-di-(9Z)-octadecenoyl, 18:1(9Z)/18:1(9Z)) => CoA + Triacylglycerol (18:1(9Z)/18:1(9Z)/18:1(9Z)) (rxn34838; gapfilling)
1,2-Diacyl-sn-glycerol (1,2-di-(9Z)-octadecenoyl, 18:1(9Z)/18:1(9Z)) + pinolenyl-coa => CoA + Triacylglycerol (18:1(9Z)/18:1(9Z)/18:3(5Z,9Z,12Z)) (rxn34839; gapfilling)
1,2-Diacyl-sn-glycerol (1,2-di-(9Z)-octadecenoyl, 18:1(9Z)/18:1(9Z)) + coniferonyl-coa => CoA + Triacylglycerol (18:1(9Z)/18:1(9Z)/18:4(5Z,9Z,12Z,15Z)) (rxn34840; gapfilling)
H+ + 5-Methylthioadenosine + diacylglycerolhomoserine (16:0/18:1(11Z)) => S-Adenosyl-L-methionine + 1,2-Diacyl-sn-glycerol (1-hexadecanoyl,2-(11Z)-octadecenoyl, 16:0/18:1(11Z)) (rxn34841; gapfilling)
H+ + 5-Methylthioadenosine + diacylglycerolhomoserine (16:0/18:1(9Z)) => S-Adenosyl-L-methionine + 1,2-Diacyl-sn-glycerol (1-hexadecanoyl,2-(9Z)-octadecenoyl, 16:0/18:1(9Z)) (rxn34842; gapfilling)
H+ + 5-Methylthioadenosine + diacylglycerolhomoserine (18:1(11Z)/18:1(11Z)) => S-Adenosyl-L-methionine + 1,2-Diacyl-sn-glycerol (1,2-di-(11Z)-octadecenoyl, 18:1(11Z)/18:1(11Z)) (rxn34843; gapfilling)
H+ + 5-Methylthioadenosine + diacylglycerolhomoserine (18:1(11Z)/18:1(9Z)) => S-Adenosyl-L-methionine + 1,2-Diacyl-sn-glycerol (1-(11Z)-octadecenoyl,2-(9Z)-octadecenoyl, 18:1(11Z)/18:1(9Z)) (rxn34844; gapfilling)
H+ + 5-Methylthioadenosine + diacylglycerolhomoserine (18:1(9Z)/18:1(11Z)) => S-Adenosyl-L-methionine + 1,2-Diacyl-sn-glycerol (1-(9Z)-octadecenoyl,2-(11Z)-octadecenoyl, 18:1(9Z)/18:1(11Z)) (rxn34845; gapfilling)
H+ + 5-Methylthioadenosine + diacylglycerolhomoserine (18:1(9Z)/18:1(9Z)) => S-Adenosyl-L-methionine + 1,2-Diacyl-sn-glycerol (1,2-di-(9Z)-octadecenoyl, 18:1(9Z)/18:1(9Z)) (rxn34846; gapfilling)
1-hexadecanoyl-sn-glycerol 3-phosphate + cis-octadec-9-enoyl-[acyl-carrier protein] ((9Z)-n-C18:1) <=> 1-Hexadecanoyl-2-(9Z-octadecenoyl)-sn-glycero-3-phosphate + ACP (rxn34847; gapfilling)
1-octadecanoyl-sn-glycerol 3-phosphate + cis-octadec-9-enoyl-[acyl-carrier protein] ((9Z)-n-C18:1) <=> ACP + 1-octadecanoyl,2-(9Z)-octadecenoyl-sn-glycerol 3-phosphate (rxn34849; gapfilling)
Palmitoyl-ACP + 1-octadec-11-enoyl-sn-glycerol 3-phosphate <=> ACP + 1-(11Z)-octadecenoyl,2-hexadecanoyl-sn-glycerol 3-phosphate (rxn34850; gapfilling)
1-octadec-11-enoyl-sn-glycerol 3-phosphate + cis-octadec-9-enoyl-[acyl-carrier protein] ((9Z)-n-C18:1) <=> ACP + 1-(11Z)-octadecenoyl,2-(9Z)-octadecenoyl-sn-glycerol 3-phosphate (rxn34851; gapfilling)
Palmitoyl-ACP + 1-octadec-9-enoyl-sn-glycerol 3-phosphate <=> ACP + 1-(9Z)-octadecenoyl,2-hexadecanoyl-sn-glycerol 3-phosphate (rxn34852; gapfilling)
Hexadecenoyl-ACP + 1-octadec-9-enoyl-sn-glycerol 3-phosphate <=> ACP + 1-(9Z)-octadecenoyl,2-(9Z)-hexadecenoyl-sn-glycerol 3-phosphate (rxn34853; gapfilling)
cis-octadec-11-enoyl-[acyl-carrier protein] + 1-octadec-9-enoyl-sn-glycerol 3-phosphate <=> ACP + 1-(9Z)-octadecenoyl,2-(11Z)-octadecenoyl-sn-glycerol 3-phosphate (rxn34854; gapfilling)
1-octadec-9-enoyl-sn-glycerol 3-phosphate + cis-octadec-9-enoyl-[acyl-carrier protein] ((9Z)-n-C18:1) <=> ACP + 1,2-di-(9Z)-octadecenoyl-sn-glycerol 3-phosphate (rxn34855; gapfilling)
1-hexadecanoyl-sn-glycerol 3-phosphate + (11Z)-octadecenoyl-coa => CoA + 1-hexadecanoyl,2-(11Z)-octadecenoyl-sn-glycerol 3-phosphate (rxn34856; gapfilling)
Oleoyl-CoA + 1-hexadecanoyl-sn-glycerol 3-phosphate => CoA + H+ + 1-Hexadecanoyl-2-(9Z-octadecenoyl)-sn-glycero-3-phosphate (rxn34857; gapfilling)
CoA + 1-octadecanoyl,2-(9Z)-octadecenoyl-sn-glycerol 3-phosphate => Oleoyl-CoA + 1-octadecanoyl-sn-glycerol 3-phosphate (rxn34858; gapfilling)
CoA + 1-(11Z)-octadecenoyl,2-hexadecanoyl-sn-glycerol 3-phosphate => Palmitoyl-CoA + 1-octadec-11-enoyl-sn-glycerol 3-phosphate (rxn34859; gapfilling)
1-octadec-11-enoyl-sn-glycerol 3-phosphate + (11Z)-octadecenoyl-coa => CoA + 1-(11Z)-octadecenoyl,2-(11Z)-octadecenoyl-sn-glycerol 3-phosphate (rxn34860; gapfilling)
Oleoyl-CoA + 1-octadec-11-enoyl-sn-glycerol 3-phosphate => CoA + 1-(11Z)-octadecenoyl,2-(9Z)-octadecenoyl-sn-glycerol 3-phosphate (rxn34861; gapfilling)
CoA + 1-(9Z)-octadecenoyl,2-hexadecanoyl-sn-glycerol 3-phosphate => Palmitoyl-CoA + 1-octadec-9-enoyl-sn-glycerol 3-phosphate (rxn34862; gapfilling)
1-octadec-9-enoyl-sn-glycerol 3-phosphate + (11Z)-octadecenoyl-coa => CoA + 1-(9Z)-octadecenoyl,2-(11Z)-octadecenoyl-sn-glycerol 3-phosphate (rxn34863; gapfilling)
Oleoyl-CoA + 1-octadec-9-enoyl-sn-glycerol 3-phosphate => CoA + 1,2-di-(9Z)-octadecenoyl-sn-glycerol 3-phosphate (rxn34864; gapfilling)
2 NADH + O2 + 2 H+ + 2'-O-all-cis-5,9,12,15-octadecatetraenoyl-sulfoquinovosyldiacylglycerol (2'-18:4(5,9,12,15)/18:1(9Z)/16:0) => 2 H2O + 2 NAD + 2'-O-all-cis-5,9,12,15-octadecatetraenoyl-sulfoquinovosyldiacylglycerol (2'-18:4(5,9,12,15)/18:2(9Z,12Z)/16:0) (rxn34865; gapfilling)
2 NADH + O2 + 2 H+ + 2'-O-all-cis-5,9,12,15-octadecatetraenoyl-sulfoquinovosyldiacylglycerol (2'-18:4(5,9,12,15)/18:2(9Z,12Z)/16:0) => 2 H2O + 2 NAD + 2'-O-all-cis-5,9,12,15-octadecatetraenoyl-sulfoquinovosyldiacylglycerol (2'-18:4(5,9,12,15)/18:3(9Z,12Z,15Z)/16:0) (rxn34866; gapfilling)
2 NADH + O2 + 2 H+ + 2'-O-all-cis-5,9,12-octadecatrienoyl-sulfoquinovosyldiacylglycerol (2'-18:3(5,9,12)/18:1(9Z)/16:0) => 2 H2O + 2 NAD + 2'-O-all-cis-5,9,12-octadecatrienoyl-sulfoquinovosyldiacylglycerol (2'-18:3(5,9,12)/18:2(9Z,12Z)/16:0) (rxn34867; gapfilling)
2 NADH + O2 + 2 H+ + 2'-O-all-cis-5,9,12-octadecatrienoyl-sulfoquinovosyldiacylglycerol (2'-18:3(5,9,12)/18:2(9Z,12Z)/16:0) => 2 H2O + 2 NAD + 2'-O-all-cis-5,9,12-octadecatrienoyl-sulfoquinovosyldiacylglycerol (2'-18:3(5,9,12)/18:3(9Z,12Z,15Z)/16:0) (rxn34868; gapfilling)
H+ + octadecenoate + 1-monoacylglycerol (16:0) => H2O + 1,2-Diacyl-sn-glycerol (1-hexadecanoyl,2-(11Z)-octadecenoyl, 16:0/18:1(11Z)) (rxn34869; gapfilling)
H+ + 1-monoacylglycerol (16:0) + octadecenoate (18:1(9Z)) => H2O + 1,2-Diacyl-sn-glycerol (1-hexadecanoyl,2-(9Z)-octadecenoyl, 16:0/18:1(9Z)) (rxn34870; gapfilling)
H+ + 1-monoacylglycerol (18:0) + octadecenoate (18:1(9Z)) => H2O + 1,2-Diacyl-sn-glycerol (1-octadecanoyl,2-(9Z)-octadecenoyl, 18:0/18:1(9Z)) (rxn34871; gapfilling)
H+ + octadecenoate + 1-monoacylglycerol (18:1(11Z)) => H2O + 1,2-Diacyl-sn-glycerol (1,2-di-(11Z)-octadecenoyl, 18:1(11Z)/18:1(11Z)) (rxn34872; gapfilling)
H+ + 1-monoacylglycerol (18:1(11Z)) + octadecenoate (18:1(9Z)) => H2O + 1,2-Diacyl-sn-glycerol (1-(11Z)-octadecenoyl,2-(9Z)-octadecenoyl, 18:1(11Z)/18:1(9Z)) (rxn34873; gapfilling)
H+ + octadecenoate + 1-monoacylglycerol (18:1(9Z)) => H2O + 1,2-Diacyl-sn-glycerol (1-(9Z)-octadecenoyl,2-(11Z)-octadecenoyl, 18:1(9Z)/18:1(11Z)) (rxn34874; gapfilling)
H+ + 1-monoacylglycerol (18:1(9Z)) + octadecenoate (18:1(9Z)) => H2O + 1,2-Diacyl-sn-glycerol (1,2-di-(9Z)-octadecenoyl, 18:1(9Z)/18:1(9Z)) (rxn34875; gapfilling)
ADP + H+ + 1-hexadecanoyl,2-(11Z)-octadecenoyl-sn-glycerol 3-phosphate => ATP + 1,2-Diacyl-sn-glycerol (1-hexadecanoyl,2-(11Z)-octadecenoyl, 16:0/18:1(11Z)) (rxn34876; gapfilling)
ATP + 1,2-Diacyl-sn-glycerol (1-hexadecanoyl,2-(9Z)-octadecenoyl, 16:0/18:1(9Z)) => ADP + H+ + 1-Hexadecanoyl-2-(9Z-octadecenoyl)-sn-glycero-3-phosphate (rxn34877; gapfilling)
ADP + H+ + 1-octadecanoyl,2-(9Z)-octadecenoyl-sn-glycerol 3-phosphate => ATP + 1,2-Diacyl-sn-glycerol (1-octadecanoyl,2-(9Z)-octadecenoyl, 18:0/18:1(9Z)) (rxn34880; gapfilling)
ADP + H+ + 1-(11Z)-octadecenoyl,2-(11Z)-octadecenoyl-sn-glycerol 3-phosphate => ATP + 1,2-Diacyl-sn-glycerol (1,2-di-(11Z)-octadecenoyl, 18:1(11Z)/18:1(11Z)) (rxn34882; gapfilling)
ADP + H+ + 1-(11Z)-octadecenoyl,2-hexadecanoyl-sn-glycerol 3-phosphate => ATP + 1,2-Diacyl-sn-glycerol (1-(11Z)-octadecenoyl,2-hexadecanoyl, 18:1(11Z)/16:0) (rxn34883; gapfilling)
ADP + H+ + 1-(11Z)-octadecenoyl,2-(9Z)-octadecenoyl-sn-glycerol 3-phosphate => ATP + 1,2-Diacyl-sn-glycerol (1-(11Z)-octadecenoyl,2-(9Z)-octadecenoyl, 18:1(11Z)/18:1(9Z)) (rxn34884; gapfilling)
ADP + H+ + 1-(9Z)-octadecenoyl,2-hexadecanoyl-sn-glycerol 3-phosphate => ATP + 1,2-Diacyl-sn-glycerol (1-(9Z)-octadecenoyl,2-hexadecanoyl, 18:1(9Z)/16:0) (rxn34886; gapfilling)
ADP + H+ + 1-(9Z)-octadecenoyl,2-(9Z)-hexadecenoyl-sn-glycerol 3-phosphate => ATP + 1,2-Diacyl-sn-glycerol (1-(9Z)-octadecenoyl,2-(9Z)-hexadecenoyl, 18:1(9Z)/16:1(9Z)) (rxn34887; gapfilling)
ADP + H+ + 1-(9Z)-octadecenoyl,2-(11Z)-octadecenoyl-sn-glycerol 3-phosphate => ATP + 1,2-Diacyl-sn-glycerol (1-(9Z)-octadecenoyl,2-(11Z)-octadecenoyl, 18:1(9Z)/18:1(11Z)) (rxn34888; gapfilling)
ADP + H+ + 1,2-di-(9Z)-octadecenoyl-sn-glycerol 3-phosphate => ATP + 1,2-Diacyl-sn-glycerol (1,2-di-(9Z)-octadecenoyl, 18:1(9Z)/18:1(9Z)) (rxn34890; gapfilling)
4 NADPH + O2 + Oxidizedferredoxin + Digalactosyldiacylglycerol (1-(9Z)-octadecenoyl,2-(7Z,10Z)-hexadecadienoyl, 18:1(9Z)/16:2(7Z,10Z)) => 2 H2O + 4 NADP + Reducedferredoxin + Digalactosyldiacylglycerol (1-(9Z)-octadecenoyl,2-(4Z,7Z,10Z)-hexadecatrienoyl, 18:1(9Z)/16:3(4Z,7Z,10Z)) (rxn34892; gapfilling)
4 NADPH + O2 + Oxidizedferredoxin + Digalactosyldiacylglycerol (1-(9Z,12Z)-octadecadienoyl,2-(7Z,10Z)-hexadecadienoyl, 18:2(9Z,12Z)/16:2(7Z,10Z)) => 2 H2O + 4 NADP + Reducedferredoxin + Digalactosyldiacylglycerol (1-(9Z,12Z)-octadecadienoyl,2-(4Z,7Z,10Z)-hexadecatrienoyl, 18:2(9Z,12Z)/16:3(4Z,7Z,10Z)) (rxn34893; gapfilling)
4 NADPH + O2 + Oxidizedferredoxin + Digalactosyldiacylglycerol (1-(9Z,12Z,15Z)-octadecatrienoyl,2-(7Z,10Z)-hexadecadienoyl, 18:3(9Z,12Z,15Z)/16:2(7Z,10Z)) => 2 H2O + 4 NADP + Reducedferredoxin + Digalactosyldiacylglycerol (1-(9Z,12Z,15Z)-octadecatrienoyl,2-(4Z,7Z,10Z)-hexadecatrienoyl, 18:3(9Z,12Z,15Z)/16:3(4Z,7Z,10Z)) (rxn34894; gapfilling)
4 NADPH + O2 + Oxidizedferredoxin + Digalactosyldiacylglycerol (1-(9Z,12Z,15Z)-octadecatrienoyl,2-(4Z,7Z,10Z)-hexadecatrienoyl, 18:3(9Z,12Z,15Z)/16:3(4Z,7Z,10Z)) => 2 H2O + 4 NADP + Reducedferredoxin + Digalactosyldiacylglycerol (1-(9Z,12Z,15Z)-octadecatrienoyl,2-(4Z,7Z,10Z,13Z)-hexadecatetraenoyl, 18:3(9Z,12Z,15Z)/16:4(4Z,7Z,10Z,13Z)) (rxn34895; gapfilling)
4 NADPH + O2 + Oxidizedferredoxin + Digalactosyldiacylglycerol (1-(9Z)-octadecenoyl,2-hexadecanoyl, 18:1(9Z)/16:0) => 2 H2O + 4 NADP + Reducedferredoxin + Digalactosyldiacylglycerol (1-(9Z)-octadecenoyl,2-(7Z)-hexadecenoyl, 18:1(9Z)/16:1(7Z)) (rxn34896; gapfilling)
4 NADPH + O2 + Oxidizedferredoxin + Digalactosyldiacylglycerol (1-(9Z,12Z)-octadecadienoyl,2-hexadecanoyl, 18:2(9Z,12Z)/16:0) => 2 H2O + 4 NADP + Reducedferredoxin + Digalactosyldiacylglycerol (1-(9Z,12Z)-octadecadienoyl,2-(7Z)-hexadecenoyl, 18:2(9Z,12Z)/16:1(7Z)) (rxn34897; gapfilling)
H2O + Digalactosyldiacylglycerol (1-(9Z)-octadecenoyl,2-hexadecanoyl, 18:1(9Z)/16:0) => Galactose + Monogalactosyldiacylglycerol (1-(9Z)-octadecenoyl,2-hexadecanoyl, 18:1(9Z)/16:0) (rxn34898; gapfilling)
H2O + Digalactosyldiacylglycerol (1-(9Z)-octadecenoyl,2-(7Z)-hexadecenoyl, 18:1(9Z)/16:1(7Z)) => Galactose + Monogalactosyldiacylglycerol (1-(9Z)-octadecenoyl,2-(7Z)-hexadecenoyl, 18:1(9Z)/16:1(7Z)) (rxn34899; gapfilling)
H2O + Digalactosyldiacylglycerol (1-(9Z)-octadecenoyl,2-(9Z)-hexadecenoyl, 18:1(9Z)/16:1(9Z)) => Galactose + Monogalactosyldiacylglycerol (1-(9Z)-octadecenoyl,2-(9Z)-hexadecenoyl, 18:1(9Z)/16:1(9Z)) (rxn34900; gapfilling)
H2O + Digalactosyldiacylglycerol (1-(9Z)-octadecenoyl,2-(7Z,10Z)-hexadecadienoyl, 18:1(9Z)/16:2(7Z,10Z)) => Galactose + Monogalactosyldiacylglycerol (1-(9Z)-octadecenoyl,2-(7Z,10Z)-hexadecadienoyl, 18:1(9Z)/16:2(7Z,10Z)) (rxn34901; gapfilling)
H2O + Digalactosyldiacylglycerol (1-(9Z)-octadecenoyl,2-(7Z,10Z,13Z)-hexadecatrienoyl, 18:1(9Z)/16:3(7Z,10Z,13Z)) => Galactose + Monogalactosyldiacylglycerol (1-(9Z)-octadecenoyl,2-(7Z,10Z,13Z)-hexadecatrienoyl, 18:1(9Z)/16:3(7Z,10Z,13Z)) (rxn34902; gapfilling)
H2O + Digalactosyldiacylglycerol (1-(9Z,12Z)-octadecadienoyl,2-hexadecanoyl, 18:2(9Z,12Z)/16:0) => Galactose + Monogalactosyldiacylglycerol (1-(9Z,12Z)-octadecadienoyl,2-hexadecanoyl, 18:2(9Z,12Z)/16:0) (rxn34903; gapfilling)
H2O + Digalactosyldiacylglycerol (1-(9Z,12Z)-octadecadienoyl,2-(7Z)-hexadecenoyl, 18:2(9Z,12Z)/16:1(7Z)) => Galactose + Monogalactosyldiacylglycerol (1-(9Z,12Z)-octadecadienoyl,2-(7Z)-hexadecenoyl, 18:2(9Z,12Z)/16:1(7Z)) (rxn34904; gapfilling)
H2O + Digalactosyldiacylglycerol (1-(9Z,12Z)-octadecadienoyl,2-(9Z)-hexadecenoyl, 18:2(9Z,12Z)/16:1(9Z)) => Galactose + Monogalactosyldiacylglycerol (1-(9Z,12Z)-octadecadienoyl,2-(9Z)-hexadecenoyl, 18:2(9Z,12Z)/16:1(9Z)) (rxn34905; gapfilling)
H2O + Digalactosyldiacylglycerol (1-(9Z,12Z)-octadecadienoyl,2-(7Z,10Z)-hexadecadienoyl, 18:2(9Z,12Z)/16:2(7Z,10Z)) => Galactose + Monogalactosyldiacylglycerol (1-(9Z,12Z)-octadecadienoyl,2-(7Z,10Z)-hexadecadienoyl, 18:2(9Z,12Z)/16:2(7Z,10Z)) (rxn34906; gapfilling)
H2O + Digalactosyldiacylglycerol (1-(9Z,12Z)-octadecadienoyl,2-(4Z,7Z,10Z)-hexadecatrienoyl, 18:2(9Z,12Z)/16:3(4Z,7Z,10Z)) => Galactose + Monogalactosyldiacylglycerol (1-(9Z,12Z)-octadecadienoyl,2-(4Z,7Z,10Z)-hexadecatrienoyl, 18:2(9Z,12Z)/16:3(4Z,7Z,10Z)) (rxn34907; gapfilling)
H2O + Digalactosyldiacylglycerol (1-(9Z,12Z)-octadecadienoyl,2-(7Z,10Z,13Z)-hexadecatrienoyl, 18:2(9Z,12Z)/16:3(7Z,10Z,13Z)) => Galactose + Monogalactosyldiacylglycerol (1-(9Z,12Z)-octadecadienoyl,2-(7Z,10Z,13Z)-hexadecatrienoyl, 18:2(9Z,12Z)/16:3(7Z,10Z,13Z)) (rxn34908; gapfilling)
H2O + Digalactosyldiacylglycerol (1-(9Z,12Z,15Z)-octadecatrienoyl,2-hexadecanoyl, 18:3(9Z,12Z,15Z)/16:0) => Galactose + Monogalactosyldiacylglycerol (1-(9Z,12Z,15Z)-octadecatrienoyl,2-hexadecanoyl, 18:3(9Z,12Z,15Z)/16:0) (rxn34909; gapfilling)
H2O + Digalactosyldiacylglycerol (1-(9Z,12Z,15Z)-octadecatrienoyl,2-(7Z,10Z)-hexadecadienoyl, 18:3(9Z,12Z,15Z)/16:2(7Z,10Z)) => Galactose + Monogalactosyldiacylglycerol (1-(9Z,12Z,15Z)-octadecatrienoyl,2-(7Z,10Z)-hexadecadienoyl, 18:3(9Z,12Z,15Z)/16:2(7Z,10Z)) (rxn34910; gapfilling)
H2O + Digalactosyldiacylglycerol (1-(9Z,12Z,15Z)-octadecatrienoyl,2-(4Z,7Z,10Z)-hexadecatrienoyl, 18:3(9Z,12Z,15Z)/16:3(4Z,7Z,10Z)) => Galactose + Monogalactosyldiacylglycerol (1-(9Z,12Z,15Z)-octadecatrienoyl,2-(4Z,7Z,10Z)-hexadecatrienoyl, 18:3(9Z,12Z,15Z)/16:3(4Z,7Z,10Z)) (rxn34911; gapfilling)
H2O + Digalactosyldiacylglycerol (1-(9Z,12Z,15Z)-octadecatrienoyl,2-(7Z,10Z,13Z)-hexadecatrienoyl, 18:3(9Z,12Z,15Z)/16:3(7Z,10Z,13Z)) => Galactose + Monogalactosyldiacylglycerol (1-(9Z,12Z,15Z)-octadecatrienoyl,2-(7Z,10Z,13Z)-hexadecatrienoyl, 18:3(9Z,12Z,15Z)/16:3(7Z,10Z,13Z)) (rxn34912; gapfilling)
H2O + Digalactosyldiacylglycerol (1-(9Z,12Z,15Z)-octadecatrienoyl,2-(4Z,7Z,10Z,13Z)-hexadecatetraenoyl, 18:3(9Z,12Z,15Z)/16:4(4Z,7Z,10Z,13Z)) => Galactose + Monogalactosyldiacylglycerol (1-(9Z,12Z,15Z)-octadecatrienoyl,2-(4Z,7Z,10Z,13Z)-hexadecatetraenoyl, 18:3(9Z,12Z,15Z)/16:4(4Z,7Z,10Z,13Z)) (rxn34913; gapfilling)
UDP + H+ + Digalactosyldiacylglycerol (1-(9Z)-octadecenoyl,2-hexadecanoyl, 18:1(9Z)/16:0) => UDP-galactose + Monogalactosyldiacylglycerol (1-(9Z)-octadecenoyl,2-hexadecanoyl, 18:1(9Z)/16:0) (rxn34914; gapfilling)
UDP + H+ + Digalactosyldiacylglycerol (1-(9Z)-octadecenoyl,2-(9Z)-hexadecenoyl, 18:1(9Z)/16:1(9Z)) => UDP-galactose + Monogalactosyldiacylglycerol (1-(9Z)-octadecenoyl,2-(9Z)-hexadecenoyl, 18:1(9Z)/16:1(9Z)) (rxn34915; gapfilling)
4 NADPH + O2 + Oxidizedferredoxin + Digalactosyldiacylglycerol (1-(9Z)-octadecenoyl,2-(7Z,10Z)-hexadecadienoyl, 18:1(9Z)/16:2(7Z,10Z)) => 2 H2O + 4 NADP + Reducedferredoxin + Digalactosyldiacylglycerol (1-(9Z)-octadecenoyl,2-(7Z,10Z,13Z)-hexadecatrienoyl, 18:1(9Z)/16:3(7Z,10Z,13Z)) (rxn34916; gapfilling)
4 NADPH + O2 + Oxidizedferredoxin + Digalactosyldiacylglycerol (1-(9Z,12Z)-octadecadienoyl,2-(7Z,10Z)-hexadecadienoyl, 18:2(9Z,12Z)/16:2(7Z,10Z)) => 2 H2O + 4 NADP + Reducedferredoxin + Digalactosyldiacylglycerol (1-(9Z,12Z)-octadecadienoyl,2-(7Z,10Z,13Z)-hexadecatrienoyl, 18:2(9Z,12Z)/16:3(7Z,10Z,13Z)) (rxn34917; gapfilling)
4 NADPH + O2 + Oxidizedferredoxin + Digalactosyldiacylglycerol (1-(9Z,12Z)-octadecadienoyl,2-hexadecanoyl, 18:2(9Z,12Z)/16:0) => 2 H2O + 4 NADP + Reducedferredoxin + Digalactosyldiacylglycerol (1-(9Z,12Z,15Z)-octadecatrienoyl,2-hexadecanoyl, 18:3(9Z,12Z,15Z)/16:0) (rxn34918; gapfilling)
4 NADPH + O2 + Oxidizedferredoxin + Digalactosyldiacylglycerol (1-(9Z,12Z)-octadecadienoyl,2-(7Z,10Z)-hexadecadienoyl, 18:2(9Z,12Z)/16:2(7Z,10Z)) => 2 H2O + 4 NADP + Reducedferredoxin + Digalactosyldiacylglycerol (1-(9Z,12Z,15Z)-octadecatrienoyl,2-(7Z,10Z)-hexadecadienoyl, 18:3(9Z,12Z,15Z)/16:2(7Z,10Z)) (rxn34919; gapfilling)
4 NADPH + O2 + Oxidizedferredoxin + Digalactosyldiacylglycerol (1-(9Z,12Z)-octadecadienoyl,2-(4Z,7Z,10Z)-hexadecatrienoyl, 18:2(9Z,12Z)/16:3(4Z,7Z,10Z)) => 2 H2O + 4 NADP + Reducedferredoxin + Digalactosyldiacylglycerol (1-(9Z,12Z,15Z)-octadecatrienoyl,2-(4Z,7Z,10Z)-hexadecatrienoyl, 18:3(9Z,12Z,15Z)/16:3(4Z,7Z,10Z)) (rxn34920; gapfilling)
4 NADPH + O2 + Oxidizedferredoxin + Digalactosyldiacylglycerol (1-(9Z,12Z)-octadecadienoyl,2-(7Z,10Z,13Z)-hexadecatrienoyl, 18:2(9Z,12Z)/16:3(7Z,10Z,13Z)) => 2 H2O + 4 NADP + Reducedferredoxin + Digalactosyldiacylglycerol (1-(9Z,12Z,15Z)-octadecatrienoyl,2-(7Z,10Z,13Z)-hexadecatrienoyl, 18:3(9Z,12Z,15Z)/16:3(7Z,10Z,13Z)) (rxn34921; gapfilling)
4 NADPH + O2 + Oxidizedferredoxin + Digalactosyldiacylglycerol (1-(9Z,12Z,15Z)-octadecatrienoyl,2-(7Z,10Z)-hexadecadienoyl, 18:3(9Z,12Z,15Z)/16:2(7Z,10Z)) => 2 H2O + 4 NADP + Reducedferredoxin + Digalactosyldiacylglycerol (1-(9Z,12Z,15Z)-octadecatrienoyl,2-(7Z,10Z,13Z)-hexadecatrienoyl, 18:3(9Z,12Z,15Z)/16:3(7Z,10Z,13Z)) (rxn34922; gapfilling)
4 NADPH + O2 + Oxidizedferredoxin + Digalactosyldiacylglycerol (1-(9Z,12Z,15Z)-octadecatrienoyl,2-(7Z,10Z,13Z)-hexadecatrienoyl, 18:3(9Z,12Z,15Z)/16:3(7Z,10Z,13Z)) => 2 H2O + 4 NADP + Reducedferredoxin + Digalactosyldiacylglycerol (1-(9Z,12Z,15Z)-octadecatrienoyl,2-(4Z,7Z,10Z,13Z)-hexadecatetraenoyl, 18:3(9Z,12Z,15Z)/16:4(4Z,7Z,10Z,13Z)) (rxn34923; gapfilling)
4 NADPH + O2 + Oxidizedferredoxin + Digalactosyldiacylglycerol (1-(9Z)-octadecenoyl,2-(7Z)-hexadecenoyl, 18:1(9Z)/16:1(7Z)) => 2 H2O + 4 NADP + Reducedferredoxin + Digalactosyldiacylglycerol (1-(9Z)-octadecenoyl,2-(7Z,10Z)-hexadecadienoyl, 18:1(9Z)/16:2(7Z,10Z)) (rxn34924; gapfilling)
4 NADPH + O2 + Oxidizedferredoxin + Digalactosyldiacylglycerol (1-(9Z)-octadecenoyl,2-hexadecanoyl, 18:1(9Z)/16:0) => 2 H2O + 4 NADP + Reducedferredoxin + Digalactosyldiacylglycerol (1-(9Z,12Z)-octadecadienoyl,2-hexadecanoyl, 18:2(9Z,12Z)/16:0) (rxn34925; gapfilling)
4 NADPH + O2 + Oxidizedferredoxin + Digalactosyldiacylglycerol (1-(9Z)-octadecenoyl,2-(7Z)-hexadecenoyl, 18:1(9Z)/16:1(7Z)) => 2 H2O + 4 NADP + Reducedferredoxin + Digalactosyldiacylglycerol (1-(9Z,12Z)-octadecadienoyl,2-(7Z)-hexadecenoyl, 18:2(9Z,12Z)/16:1(7Z)) (rxn34926; gapfilling)
4 NADPH + O2 + Oxidizedferredoxin + Digalactosyldiacylglycerol (1-(9Z)-octadecenoyl,2-(9Z)-hexadecenoyl, 18:1(9Z)/16:1(9Z)) => 2 H2O + 4 NADP + Reducedferredoxin + Digalactosyldiacylglycerol (1-(9Z,12Z)-octadecadienoyl,2-(9Z)-hexadecenoyl, 18:2(9Z,12Z)/16:1(9Z)) (rxn34927; gapfilling)
4 NADPH + O2 + Oxidizedferredoxin + Digalactosyldiacylglycerol (1-(9Z)-octadecenoyl,2-(7Z,10Z)-hexadecadienoyl, 18:1(9Z)/16:2(7Z,10Z)) => 2 H2O + 4 NADP + Reducedferredoxin + Digalactosyldiacylglycerol (1-(9Z,12Z)-octadecadienoyl,2-(7Z,10Z)-hexadecadienoyl, 18:2(9Z,12Z)/16:2(7Z,10Z)) (rxn34928; gapfilling)
4 NADPH + O2 + Oxidizedferredoxin + Digalactosyldiacylglycerol (1-(9Z,12Z)-octadecadienoyl,2-(7Z)-hexadecenoyl, 18:2(9Z,12Z)/16:1(7Z)) => 2 H2O + 4 NADP + Reducedferredoxin + Digalactosyldiacylglycerol (1-(9Z,12Z)-octadecadienoyl,2-(7Z,10Z)-hexadecadienoyl, 18:2(9Z,12Z)/16:2(7Z,10Z)) (rxn34929; gapfilling)
4 NADPH + O2 + Oxidizedferredoxin + Digalactosyldiacylglycerol (1-(9Z)-octadecenoyl,2-(4Z,7Z,10Z)-hexadecatrienoyl, 18:1(9Z)/16:3(4Z,7Z,10Z)) => 2 H2O + 4 NADP + Reducedferredoxin + Digalactosyldiacylglycerol (1-(9Z,12Z)-octadecadienoyl,2-(4Z,7Z,10Z)-hexadecatrienoyl, 18:2(9Z,12Z)/16:3(4Z,7Z,10Z)) (rxn34930; gapfilling)
4 NADPH + O2 + Oxidizedferredoxin + Digalactosyldiacylglycerol (1-(9Z)-octadecenoyl,2-(7Z,10Z,13Z)-hexadecatrienoyl, 18:1(9Z)/16:3(7Z,10Z,13Z)) => 2 H2O + 4 NADP + Reducedferredoxin + Digalactosyldiacylglycerol (1-(9Z,12Z)-octadecadienoyl,2-(7Z,10Z,13Z)-hexadecatrienoyl, 18:2(9Z,12Z)/16:3(7Z,10Z,13Z)) (rxn34931; gapfilling)
2 NADH + O2 + 2 H+ + diacylglyceryl-N,N,N-trimethylhomoserine (16:0/18:2(9Z,12Z)) => 2 H2O + 2 NAD + diacylglyceryl-N,N,N-trimethylhomoserine (16:0/18:3(5Z,9Z,12Z)) (rxn34932; gapfilling)
2 NADH + O2 + 2 H+ + diacylglyceryl-N,N,N-trimethylhomoserine (18:1(11Z)/18:2(9Z,12Z)) => 2 H2O + 2 NAD + diacylglyceryl-N,N,N-trimethylhomoserine (18:1(11Z)/18:3(5Z,9Z,12Z)) (rxn34933; gapfilling)
2 NADH + O2 + 2 H+ + diacylglyceryl-N,N,N-trimethylhomoserine (18:1(9Z)/18:2(9Z,12Z)) => 2 H2O + 2 NAD + diacylglyceryl-N,N,N-trimethylhomoserine (18:1(9Z)/18:3(5Z,9Z,12Z)) (rxn34934; gapfilling)
2 NADH + O2 + 2 H+ + diacylglyceryl-N,N,N-trimethylhomoserine (18:2(9Z,12Z)/18:2(9Z,12Z)) => 2 H2O + 2 NAD + diacylglyceryl-N,N,N-trimethylhomoserine (18:2(9Z,12Z)/18:3(5Z,9Z,12Z)) (rxn34935; gapfilling)
2 NADH + O2 + 2 H+ + diacylglyceryl-N,N,N-trimethylhomoserine (16:0/18:1(9Z)) => 2 H2O + 2 NAD + diacylglyceryl-N,N,N-trimethylhomoserine (16:0/18:2(9Z,12Z)) (rxn34936; gapfilling)
2 NADH + O2 + 2 H+ + diacylglyceryl-N,N,N-trimethylhomoserine (16:0/18:3(5Z,9Z,12Z)) => 2 H2O + 2 NAD + diacylglyceryl-N,N,N-trimethylhomoserine (16:0/18:4(5Z,9Z,12Z,15Z)) (rxn34937; gapfilling)
2 NADH + O2 + 2 H+ + diacylglyceryl-N,N,N-trimethylhomoserine (18:1(11Z)/18:1(9Z)) => 2 H2O + 2 NAD + diacylglyceryl-N,N,N-trimethylhomoserine (18:1(11Z)/18:2(9Z,12Z)) (rxn34938; gapfilling)
2 NADH + O2 + 2 H+ + diacylglyceryl-N,N,N-trimethylhomoserine (18:1(11Z)/18:3(5Z,9Z,12Z)) => 2 H2O + 2 NAD + diacylglyceryl-N,N,N-trimethylhomoserine (18:1(11Z)/18:4(5Z,9Z,12Z,15Z)) (rxn34939; gapfilling)
2 NADH + O2 + 2 H+ + diacylglyceryl-N,N,N-trimethylhomoserine (18:1(9Z)/18:1(9Z)) => 2 H2O + 2 NAD + diacylglyceryl-N,N,N-trimethylhomoserine (18:1(9Z)/18:2(9Z,12Z)) (rxn34940; gapfilling)
2 NADH + O2 + 2 H+ + diacylglyceryl-N,N,N-trimethylhomoserine (18:1(9Z)/18:3(5Z,9Z,12Z)) => 2 H2O + 2 NAD + diacylglyceryl-N,N,N-trimethylhomoserine (18:1(9Z)/18:4(5Z,9Z,12Z,15Z)) (rxn34941; gapfilling)
2 NADH + O2 + 2 H+ + diacylglyceryl-N,N,N-trimethylhomoserine (18:1(9Z)/18:1(11Z)) => 2 H2O + 2 NAD + diacylglyceryl-N,N,N-trimethylhomoserine (18:2(9Z,12Z)/18:1(11Z)) (rxn34942; gapfilling)
2 NADH + O2 + 2 H+ + diacylglyceryl-N,N,N-trimethylhomoserine (18:1(9Z)/18:1(9Z)) => 2 H2O + 2 NAD + diacylglyceryl-N,N,N-trimethylhomoserine (18:2(9Z,12Z)/18:1(9Z)) (rxn34943; gapfilling)
2 NADH + O2 + 2 H+ + diacylglyceryl-N,N,N-trimethylhomoserine (18:2(9Z,12Z)/18:1(9Z)) => 2 H2O + 2 NAD + diacylglyceryl-N,N,N-trimethylhomoserine (18:2(9Z,12Z)/18:2(9Z,12Z)) (rxn34944; gapfilling)
2 NADH + O2 + 2 H+ + diacylglyceryl-N,N,N-trimethylhomoserine (18:1(9Z)/18:2(9Z,12Z)) => 2 H2O + 2 NAD + diacylglyceryl-N,N,N-trimethylhomoserine (18:2(9Z,12Z)/18:2(9Z,12Z)) (rxn34945; gapfilling)
2 NADH + O2 + 2 H+ + diacylglyceryl-N,N,N-trimethylhomoserine (18:1(9Z)/18:3(5Z,9Z,12Z)) => 2 H2O + 2 NAD + diacylglyceryl-N,N,N-trimethylhomoserine (18:2(9Z,12Z)/18:3(5Z,9Z,12Z)) (rxn34946; gapfilling)
2 NADH + O2 + 2 H+ + diacylglyceryl-N,N,N-trimethylhomoserine (18:1(9Z)/18:4(5Z,9Z,12Z,15Z)) => 2 H2O + 2 NAD + diacylglyceryl-N,N,N-trimethylhomoserine (18:2(9Z,12Z)/18:4(5Z,9Z,12Z,15Z)) (rxn34947; gapfilling)
2 NADH + O2 + 2 H+ + diacylglyceryl-N,N,N-trimethylhomoserine (18:2(9Z,12Z)/18:3(5Z,9Z,12Z)) => 2 H2O + 2 NAD + diacylglyceryl-N,N,N-trimethylhomoserine (18:2(9Z,12Z)/18:4(5Z,9Z,12Z,15Z)) (rxn34948; gapfilling)
2 NADH + O2 + 2 H+ + diacylglyceryl-N,N,N-trimethylhomoserine (18:2(9Z,12Z)/18:1(11Z)) => 2 H2O + 2 NAD + diacylglyceryl-N,N,N-trimethylhomoserine (18:3(9Z,12Z,15Z)/18:1(11Z)) (rxn34949; gapfilling)
2 NADH + O2 + 2 H+ + diacylglyceryl-N,N,N-trimethylhomoserine (18:2(9Z,12Z)/18:1(9Z)) => 2 H2O + 2 NAD + diacylglyceryl-N,N,N-trimethylhomoserine (18:3(9Z,12Z,15Z)/18:1(9Z)) (rxn34950; gapfilling)
2 NADH + O2 + 2 H+ + diacylglyceryl-N,N,N-trimethylhomoserine (18:2(9Z,12Z)/18:3(5Z,9Z,12Z)) => 2 H2O + 2 NAD + diacylglyceryl-N,N,N-trimethylhomoserine (18:3(9Z,12Z,15Z)/18:3(5Z,9Z,12Z)) (rxn34951; gapfilling)
2 NADH + O2 + 2 H+ + diacylglyceryl-N,N,N-trimethylhomoserine (18:2(9Z,12Z)/18:4(5Z,9Z,12Z,15Z)) => 2 H2O + 2 NAD + diacylglyceryl-N,N,N-trimethylhomoserine (18:3(9Z,12Z,15Z)/18:4(5Z,9Z,12Z,15Z)) (rxn34952; gapfilling)
2 NADH + O2 + 2 H+ + diacylglyceryl-N,N,N-trimethylhomoserine (18:3(9Z,12Z,15Z)/18:3(5Z,9Z,12Z)) => 2 H2O + 2 NAD + diacylglyceryl-N,N,N-trimethylhomoserine (18:3(9Z,12Z,15Z)/18:4(5Z,9Z,12Z,15Z)) (rxn34953; gapfilling)
ATP + CoA + octadecenoate (18:1(9Z)) => PPi + AMP + Oleoyl-CoA (rxn34955; gapfilling)
PPi + AMP + (11Z)-octadecenoyl-coa => ATP + CoA + octadecenoate (rxn34956; gapfilling)
Glycerol-3-phosphate + octadecanoyl-CoA => CoA + 1-octadecanoyl-sn-glycerol 3-phosphate (rxn34958; gapfilling)
H+ + Glycerol-3-phosphate + Stearoyl-[acyl-carrier protein] => ACP + 1-octadecanoyl-sn-glycerol 3-phosphate (rxn34959; gapfilling)
Glycerol-3-phosphate + (11Z)-octadecenoyl-coa => CoA + 1-octadec-11-enoyl-sn-glycerol 3-phosphate (rxn34960; gapfilling)
CoA + 1-octadec-9-enoyl-sn-glycerol 3-phosphate => Glycerol-3-phosphate + Oleoyl-CoA (rxn34961; gapfilling)
Glycerol-3-phosphate + cis-octadec-9-enoyl-[acyl-carrier protein] ((9Z)-n-C18:1) <=> ACP + 1-octadec-9-enoyl-sn-glycerol 3-phosphate (rxn34962; gapfilling)
2 H+ + Glycerol-3-phosphate + cis-octadec-11-enoyl-[acyl-carrier protein] <=> ACP + 1-octadec-11-enoyl-sn-glycerol 3-phosphate (rxn34963; gapfilling)
H2O + 1-monoacylglycerol (16:0) => H+ + Glycerol + Palmitate (rxn34964; gapfilling)
H2O + 1-monoacylglycerol (18:0) => H+ + Glycerol + ocdca (rxn34965; gapfilling)
H2O + 1-monoacylglycerol (18:1(11Z)) => H+ + Glycerol + octadecenoate (rxn34966; gapfilling)
H2O + 1-monoacylglycerol (18:1(9Z)) => H+ + Glycerol + octadecenoate (18:1(9Z)) (rxn34967; gapfilling)
4 NADPH + O2 + Oxidizedferredoxin + Monogalactosyldiacylglycerol (1-(9Z)-octadecenoyl,2-(7Z,10Z,13Z)-hexadecatrienoyl, 18:1(9Z)/16:3(7Z,10Z,13Z)) => 2 H2O + 4 NADP + Reducedferredoxin + Monogalactosyldiacylglycerol (1-(9Z)-octadecenoyl,2-(4Z,7Z,10Z,13Z)-hexadecatetraenoyl, 18:1(9Z)/16:4(4Z,7Z,10Z,13Z)) (rxn34968; gapfilling)
4 NADPH + O2 + Oxidizedferredoxin + Monogalactosyldiacylglycerol (1-(9Z,12Z)-octadecadienoyl,2-(7Z,10Z)-hexadecadienoyl, 18:2(9Z,12Z)/16:2(7Z,10Z)) => 2 H2O + 4 NADP + Reducedferredoxin + Monogalactosyldiacylglycerol (1-(9Z,12Z)-octadecadienoyl,2-(4Z,7Z,10Z)-hexadecatrienoyl, 18:2(9Z,12Z)/16:3(4Z,7Z,10Z)) (rxn34969; gapfilling)
4 NADPH + O2 + Oxidizedferredoxin + Monogalactosyldiacylglycerol (1-(9Z,12Z)-octadecadienoyl,2-(7Z,10Z,13Z)-hexadecatrienoyl, 18:2(9Z,12Z)/16:3(7Z,10Z,13Z)) => 2 H2O + 4 NADP + Reducedferredoxin + Monogalactosyldiacylglycerol (1-(9Z,12Z)-octadecadienoyl,2-(4Z,7Z,10Z,13Z)-hexadecatetraenoyl, 18:2(9Z,12Z)/16:4(4Z,7Z,10Z,13Z)) (rxn34970; gapfilling)
4 NADPH + O2 + Oxidizedferredoxin + Monogalactosyldiacylglycerol (1-(9Z,12Z,15Z)-octadecatrienoyl,2-(7Z,10Z)-hexadecadienoyl, 18:3(9Z,12Z,15Z)/16:2(7Z,10Z)) => 2 H2O + 4 NADP + Reducedferredoxin + Monogalactosyldiacylglycerol (1-(9Z,12Z,15Z)-octadecatrienoyl,2-(4Z,7Z,10Z)-hexadecatrienoyl, 18:3(9Z,12Z,15Z)/16:3(4Z,7Z,10Z)) (rxn34971; gapfilling)
4 NADPH + O2 + Oxidizedferredoxin + Monogalactosyldiacylglycerol (1-(9Z,12Z,15Z)-octadecatrienoyl,2-(4Z,7Z,10Z)-hexadecatrienoyl, 18:3(9Z,12Z,15Z)/16:3(4Z,7Z,10Z)) => 2 H2O + 4 NADP + Reducedferredoxin + Monogalactosyldiacylglycerol (1-(9Z,12Z,15Z)-octadecatrienoyl,2-(4Z,7Z,10Z,13Z)-hexadecatetraenoyl, 18:3(9Z,12Z,15Z)/16:4(4Z,7Z,10Z,13Z)) (rxn34972; gapfilling)